EC 2.6.1.5, tyrosine transaminase (SABIO-RK enzyme)
Other names: L-tyrosine:2-oxoglutarate aminotransferase; tyrosine aminotransferase; glutamic-hydroxyphenylpyruvic transaminase; glutamic phenylpyruvic aminotransferase; L-phenylalanine 2-oxoglutarate aminotransferase; L-tyrosine aminotransferase; phenylalanine aminotransferase; phenylalanine transaminase; phenylalanine-alpha-ketoglutarate transaminase; phenylpyruvate transaminase; phenylpyruvic acid transaminase; tyrosine-alpha-ketoglutarate aminotransferase; tyrosine-alpha-ketoglutarate transaminase; tyrosine-2-ketoglutarate aminotransferase; TyrAT
Class: Transferases > Transferring nitrogenous groups > Transaminases (aminotransferases)

Reactions measured:
- L-Alanine + 2-Oxoglutarate <-> Pyruvate + L-Glutamate
- L-Aspartate + 2-Oxoglutarate <-> L-Glutamate + Oxaloacetate
- L-Tryptophan + 2-Oxoglutarate <-> L-Glutamate + Indolepyruvate
- L-Phenylalanine + 2-Oxoglutarate <-> L-Glutamate + Phenylpyruvate
- L-Tyrosine + 2-Oxoglutarate <-> L-Glutamate + 3-(4-Hydroxyphenyl)pyruvate
- L-Tyrosine + 4-Methylthio-2-oxobutanoate <-> L-Methionine + 3-(4-Hydroxyphenyl)pyruvate
- L-Glutamate + 4-Methylthio-2-oxobutanoate <-> L-Methionine + 2-Oxoglutarate
- L-Tyrosine + Oxaloacetate <-> L-Aspartate + 3-(4-Hydroxyphenyl)pyruvate
- Pyruvate + L-Tyrosine <-> L-Alanine + 3-(4-Hydroxyphenyl)pyruvate